SynGO synapse annotation of Ppt1
GO-CAM causal activity model. Organism: Mus musculus.
Rationale: PPT1 is known to be a lysosomal enzyme (PMID: 9341199 , 8895569). Figure 1a: confocal imaging of immunofluorescence labeling for PPT1, Synaptophysin (SYP) and LAMP1 (to mark lysosomes) in cultured cortical neurons from mice showed that; PPT1 and LAMP1 co-localized in the cell body and PPT1 also co-localized with Synaptophysin (i.e. PPT1 localizes to synapses). Figure 2: immunogold EM of wildtype and knockout mice showed PPT1 particles in the presynapse at membranes of synaptic vesicles. Authors conclude: "These results suggest that while PPT1 may depalmitoylate S-acylated proteins in the presynaptic compartment, it may not affect those in the postsynaptic compartment. This conclusion is further supported by the fact that in immunoelectron microscopic analyses of the neurons, PPT1 immunoreactivity is not detectable in the postsynaptic compartment (data not shown).". Experimental description: M&M: "Primary cortical neurons were cultured as previously described (66), with minor modifications. Briefly, cerebral cortices were isolated from 1- to 2-day-old homozygous PPT1-KO and WT mice and dissociated in 0.25% trypsin by trituration." antibody: "anti-PPT1 (Santa Cruz Biotechnology Inc.)"

Annotated activities:
1. activity of Ppt1 [cell-based assay, confocal microscopy, electron microscopy, immunodetection assay: PMID 18704195]
   occurs in: synaptic vesicle membrane (part of cerebral cortex) [PMID 18704195]

Gene products: Ppt1